pyridoxamine-5'-phosphate:oxygen oxidoreductase (deaminating)
KEGG reaction R00277

[Equation]
Pyridoxamine phosphate + H2O + Oxygen <=> Pyridoxal phosphate + Ammonia + Hydrogen peroxide

[Compounds]
H2O (C00001, H2O)
Oxygen (C00007, O2)
Ammonia (C00014, NH3)
Pyridoxal phosphate (C00018, C8H10NO6P)
Hydrogen peroxide (C00027, H2O2)
Pyridoxamine phosphate (C00647, C8H13N2O5P)

[Substrate-product pairs]
Pyridoxal phosphate / Pyridoxamine phosphate (RC00048)
Oxygen / Hydrogen peroxide (RC02755)

[Pathways]
Vitamin B6 metabolism (map00750)
Metabolic pathways (map01100)

[Enzymes]
pyridoxal 5'-phosphate synthase (EC 1.4.3.5)

[Orthologs]
pyridoxamine 5'-phosphate oxidase (pdxH, PNPO, K00275): human PNPO; budding yeast PDX3, YGR017W; Arabidopsis AT2G46580; E. coli pdxH
pyridoxal 5'-phosphate synthase / NAD(P)H-hydrate epimerase (PPOX, K23998): Arabidopsis PPOX

[Cross-references]
RHEA: 15820
